Lep: innate immunity interactions
Curated in InnateDB. Organism: Mus musculus.

- Lep interacts with Cebpa (physical association; Lep dna). unspecified method, PMID 8570651; chromatin immunoprecipitation assay, fibroblast, embryonic fibroblast cell line, PMID 16461934
- Lep interacts with Cebpb (physical association; Lep dna). unspecified method, PMID 8570651; chromatin immunoprecipitation assay, fibroblast, embryonic fibroblast cell line, PMID 16461934
- Lep interacts with Cebpd (physical association; Lep dna). chromatin immunoprecipitation assay, fibroblast, embryonic fibroblast cell line, PMID 16461934